Hypothetical scheme for the biosynthetic pathway of PECs
Monitoring the Chemical Profile in Agarwood Formation within One Year and Speculating on the Biosynthesis of 2-(2-Phenylethyl)Chromones. Ge Liao, et al. Molecules. 2018 Jun;23(6):1261. PMC6100365, F5

Hypothetical scheme for the biosynthetic pathway of PECs. OMT, O-methyltransferase, UGT, glycosyltransferase.
